# HaematopoiesisTranscriptionalControl
Organism: Homo sapiens
SIGNOR pathway: SIGNOR-AML_TF

Causal relations, from stimulus to outcome:
HRAS (GTPase HRas) up-regulates the activity of GATA2 [nuclear factor] by phosphorylation at Ser192 (PSTTGAAsPASSSAG) (indirect).
  Evidence (PMID 25056917; Homo sapiens): Oncogenic Ras enhanced S192-dependent GATA-2 phosphorylation, nuclear foci localization, and transcriptional activation. These studies define a mechanism that controls a key regulator of hematopoiesis and a dual mode of impairing GATA-2-dependent genetic networks: mutational disruption of chromatin occupancy yielding insufficient GATA-2, and oncogenic Ras-mediated amplification of GATA-2 activity

KMT2A (Histone-lysine N-methyltransferase 2A) increases the expression of SPI1 [nuclear factor] by methylation.
  Evidence (PMID 22012064; Mus musculus, 416B cell): Furthermore, we show that both MLL and AML1/CBFβ are required for maintaining the H3K4-me3 mark at the PU.1 upstream regulatory element (URE) and promoter region, and for full PU.1 gene expression.

KMT2A stabilizes RUNX1 [nuclear factor] by binding.
  Evidence (PMID 23817177; Homo sapiens): RUNX1 wild-type protein first binds to the PU.1 URE region and recruits the MLL complex to open up part of the compact chromatin structure. The partially relaxed chromatin allows the binding of another RUNX1 at the PU.1 promoter region to further distort compact DNA structure. The relaxed form of chromatin facilitates the accumulation of transcription factors and cofactors to initiate transcriptional activity.
  Evidence (PMID 22012064; Homo sapiens, HEK-293T cell): Similar to CBFβ, we show that MLL binds to AML1 abrogating its proteasome-dependent degradation.Furthermore, we demonstrate that MLL binds to a region of AML1 (that is conserved in AML2 and AML3) and increases AML1 (AML2 and AML3) protein levels

MAPK14 (Mitogen-activated protein kinase 14) up-regulates the activity of GATA2 [nuclear factor] by phosphorylation.
  Evidence (PMID 25056917; Homo sapiens, HEK-293 cell): P38α promotes multi‐site GATA‐2 phosphorylation, increasing its localization in nuclear foci enriched in an active form of RNA polymerase II and its capacity to regulate endogenous target genes.

CEBPA (CCAAT/enhancer-binding protein alpha) [nuclear factor] up-regulates the quantity of CEBPA [nuclear factor] by transcriptional regulation.
  Evidence (PMID 11283671; Homo sapiens, myeloid leukemia cell): Here, we demonstrate that C/EBPα indeed activates its promoter in transient transfection assays in myeloid cells.

CEBPA [nuclear factor] increases the expression of SPI1 [nuclear factor] by transcriptional regulation (indirect).
  Evidence (PMID 17671233; Mus musculus): C/EBPα binds and activates the PU.1 distal enhancer to induce monocyte lineage commitment.Transcriptional induction of PU.1 by C/EBPα may play a role in myeloid lineage specification.

CEBPA [nuclear factor] increases the expression of GFI1 [nuclear factor] by transcriptional regulation (indirect).
  Evidence (PMID 20924107; Homo sapiens): We show here that C/EBPα interacts with a functional C/EBP binding site in the Gfi-1 5'-flanking region and enhances the promoter activity of Gfi-1.

SPI1 (Transcription factor PU.1) [nuclear factor] represses the expression of GATA2 [nuclear factor] by transcriptional regulation (indirect).
  Evidence (PMID 12433372; Homo sapiens): Using these progenitors and a conditionally activatable PU.1 protein, we show that PU.1 can negatively regulate expression of the GATA-2 gene.The above experiments suggested that PU.1 may physiologically downregulate the expression of the GATA-2 gene during the differentiation of myeloid progenitors into macrophages.

SPI1 [nuclear factor] increases the expression of SPI1 [nuclear factor] by transcriptional regulation (indirect).
  Evidence (PMID 15767686; Homo sapiens): These data suggest that a potential positive autoregulatory loop mediated through an upstream regulatory element is essential for proper PU.1 gene expression.These data demonstrate that PU.1 protein is in a complex binding to a site within the kb −14 URE, suggesting that autoregulation through this region might be important for expression of PU.1.

SPI1 [nuclear factor] increases the expression of JUN [nuclear factor] by transcriptional regulation (indirect).
  Evidence (PMID 17041602; Mus musculus): Knockdown of the transcription factor PU.1 (encoded by Sfpi1) leads to acute myeloid leukemia (AML) in mice. We examined the transcriptome of preleukemic hematopoietic stem cells (HSCs) in which PU.1 was knocked down (referred to as 'PU.1-knockdown HSCs') to identify transcriptional changes preceding malignant transformation. Transcription factors c-Jun and JunB were among the top-downregulated targets.

SPI1 [nuclear factor] increases the expression of NAB2 [nuclear factor] by transcriptional regulation (indirect).
  Evidence (PMID 16923394; Mus musculus): PU.1 Induces Egr-2 and Nab-2, which Repress Neutrophil Genes during Macrophage Differentiation

SPI1 [nuclear factor] down-regulates the activity of GATA1 [nuclear factor] by binding.
  Evidence (PMID 10364157; Mus musculus): We find that PU.1 interacts directly with GATA-1, a zinc finger transcription factor required for erythroid differentiation. Interaction between PU.1 and GATA-1 requires intact DNA-binding domains in both proteins. PU.1 represses GATA-1-mediated transcriptional activation.

SPI1 [nuclear factor] increases the expression of EGR2 [nuclear factor] by transcriptional regulation (indirect).
  Evidence (PMID 16923394; Mus musculus): PU.1 Induces Egr-2 and Nab-2, which Repress Neutrophil Genes during Macrophage Differentiation

SPI1 [nuclear factor] down-regulates the activity of TAL1 [nuclear factor] by binding.
  Evidence (PMID 16298389; Homo sapiens, HeLa cell): PU.1/Spi-1 binds to the human TAL-1 silencer to mediate its activity.By expressing a mutant protein containing only the ETS domain of PU.1 in human erythroleukemic HEL cells, we demonstrated that PU.1 mediates the transcriptional repression activity of the silencer. Our data clearly demonstrate that PU.1 mediates TAL-1 silencer activity

GATA2 (Endothelial transcription factor GATA-2) [nuclear factor] increases the expression of GATA2 [nuclear factor] by transcriptional regulation (indirect).
  Evidence (PMID 27545880; Homo sapiens): GATA-2 phosphorylation facilitates GATA-2 chromatin occupancy at GATA-2 target genes. GATA-2 stimulates GATA2 transcription through positive autoregulation

GATA2 [nuclear factor] down-regulates the activity of SPI1 [nuclear factor] by binding.
  Evidence (PMID 10411939; Homo sapiens, K-562 cell): Here we demonstrate that a region of the PU.1 Ets domain (the winged helix–turn–helix wing) interacts with the conserved carboxyl-terminal zinc finger of GATA-1 and GATA-2 and that GATA proteins inhibit PU.1 transactivation of critical myeloid target genes.

GATA2 [nuclear factor] increases the expression of GATA1 [nuclear factor] by transcriptional regulation (indirect).
  Evidence (PMID 12432220; Homo sapiens): Closer examination revealed a cross-regulatory mechanism by which GATA-1 can control the expression of GATA-2 and vice versa, possibly via essential GATA binding sites in their cis-acting elements.In this model, GATA-2 activates GATA-1 gene expression, while GATA-1 represses GATA-2 gene expression.

RUNX1 (Runt-related transcription factor 1) [nuclear factor] up-regulates Differentiation (phenotype) (indirect).
  Evidence (PMID 19334039; Homo sapiens): AML1/RUNX1 mutants play a central role in the pathogenesis of MDS/AML. Both AML1 mutants are initiating factors for MDS-genesis by inhibiting differentiation of hematopoietic stem cells, and Ni-type mutant requires acquisition of proliferation ability.

GFI1 (Zinc finger protein Gfi-1) [nuclear factor] down-regulates the activity of SPI1 [nuclear factor] by binding.
  Evidence (PMID 17197705; Mus musculus, hematopoietic stem cell): Our data demonstrate that GFI-1 physically interacts with PU.1, repressing PU.1-dependent transcription. This repression is functionally significant, as GFI-1 blocked PU.1-induced macrophage differentiation of a multipotential hematopoietic progenitor cell line.

GFI1 [nuclear factor] represses the expression of EGR2 [nuclear factor] by transcriptional regulation (indirect).
  Evidence (PMID 16923394; Mus musculus): Importantly, overexpression of Gfi-1 in these cells resulted in the attenuation of both Egr-1 and Egr-2 expression, but not Nab-2.

GFI1 [nuclear factor] up-regulates Granulocyte_differentiation (phenotype) (indirect).
  Evidence (PMID 20861919; Homo sapiens): In the myeloid compartment, Gfi1 is part of a regulatory network that determines lineage fate decision between granulocyte and monocyte/macrophage development. In this compartment, Gfi1 antagonizes the function of the transcription factor Pu.1. Pu.1 promotes monocytic differentiation, whereas Gfi1 enhances granulocytic differentiation.

JUN (Transcription factor Jun) [nuclear factor] up-regulates the activity of SPI1 [nuclear factor] by binding.
  Evidence (PMID 12393465; Homo sapiens, Kasumi-1 cell): These results indicate that AML1-ETO competes c-Jun away from binding to the β3β4 domain of PU.1. Thus, the c-Jun coactivation function of PU.1 is down-regulated and this in turn down-regulates transcriptional activity of PU.1.

JUN [nuclear factor] up-regulates Monocyte_differentiation (phenotype) (indirect).
  Evidence (PMID 17041602; Mus musculus, hematopoietic stem cell): These results show that restoration of c-Jun expression rescues the myelomonocytic differentiation block in preleukemic PU.1-knockdown bone marrow cells, suggesting that c-Jun is a critical downstream target in PU.1-knockdown HSCs.

EGR2 (E3 SUMO-protein ligase EGR2) [nuclear factor] represses the expression of GFI1 [nuclear factor] by transcriptional regulation (indirect).
  Evidence (PMID 16923394; Mus musculus): Impairing Egr-2 or Nab-2 induction resulted in sustained expression of Gfi-1, demonstrating that Egr-2 and Nab-2 negatively regulate Gfi-1 expression . Importantly, the Gfi-1 promoter was repressed via the Egr site by coexpression of Egr-2 and Nab-2. Thus, Egr-2 and Nab-2 directly repress the Gfi-1 gene.

EGR2 [nuclear factor] represses the expression of NAB2 [nuclear factor] by transcriptional regulation (indirect).
  Evidence (PMID 20506119; Homo sapiens, T-lymphocyte): In T lymphocytes EGR2 and EGR3 have been shown to inhibit NAB2 expression.

EGR2 [nuclear factor] increases the expression of NAB2 [nuclear factor] by transcriptional regulation (indirect).
  Evidence (PMID 20506119; Homo sapiens, melanoma cell): In melanoma and carcinoma cells EGR1 activates NAB2 expression. we investigated the influence of EGR2 and EGR3 on NAB2 expression in melanoma and carcinoma cells. Here, we show that like EGR1, EGR2 and EGR3 induced NAB2 expression in these cells. EGR1 and EGR3 act in concert on the NAB2 promoter and are more potent activators of NAB2 transcription than EGR2.

EGR2 [nuclear factor] up-regulates Monocyte_differentiation (phenotype) (indirect).
  Evidence (PMID 1864967; Homo sapiens, U-937 cell): Finally, we demonstrate that dexamethasone, an inhibitor of monocytic differentiation, blocks the associated increases in EGR-1 and EGR-2 expression. Taken together, the results indicate that the EGR-1 and EGR-2 early response genes are involved in the induction of myeloid leukemia cell differentiation along the monocytic lineage and in the activation of human monocytes.

GATA1 (Erythroid transcription factor) [nuclear factor] down-regulates the activity of SPI1 [nuclear factor] by binding.
  Evidence (PMID 10753833; Homo sapiens, HFF2/T cell): GATA-1 represses PU.1 activity.We have in this report found that the GATA-1 transcription factor is capable of functionally interfering with the PU.1 protein and have provided evidence that this interference is mediated through interaction between the PU.1 ETS domain and the GATA-1 C-finger region.

GATA1 [nuclear factor] represses the expression of GATA2 [nuclear factor] by transcriptional regulation (indirect).
  Evidence (PMID 12432220; Homo sapiens): Closer examination revealed a cross-regulatory mechanism by which GATA-1 can control the expression of GATA-2 and vice versa, possibly via essential GATA binding sites in their cis-acting elements.In this model, GATA-2 activates GATA-1 gene expression, while GATA-1 represses GATA-2 gene expression.

GATA1 [nuclear factor] increases the expression of GATA1 [nuclear factor] by transcriptional regulation (indirect).
  Evidence (PMID 12432220; Homo sapiens): Furthermore, GATA-1 has been shown to auto-regulate its own gene expression.

GATA1 [nuclear factor] increases the expression of TAL1 [nuclear factor] by transcriptional regulation (indirect).
  Evidence (PMID 7632958; Mus musculus): Moreover, GATA-1 but not GATA-2 or GATA-3 was able to transactivate SCL promoter 1a in a T-cell environment. These results suggest that inactivity of SCL promoter 1a in T cells reflected the absence of GATA-1 rather than the presence of trans-dominant negative regulators.

GATA1 [nuclear factor] up-regulates the activity of ZFPM1 [nuclear factor] by binding.
  Evidence (PMID 21853041; Homo sapiens): GATA-2 induces the expression of GATA-1, which first activates its cofactor FOG-1, and then downregulates GATA-2 cooperatively with FOG-1.

GATA1 [nuclear factor] increases the expression of FLI1 [nuclear factor] by transcriptional regulation (indirect).
  Evidence (PMID 10523830; Homo sapiens): Our results suggest that Spi-1 and GATA-1 might play a key role in the regulation of Fli-1. Most notably, we observed that the GATA/EBS dual element near the Fli-1 CAP sites had an enhancer activity in HEL cells. Spi-1 and GATA-1 were both found to bind to this sequence and hence both factors could represent potential regulators of Fli-1 expression.

GATA1 [nuclear factor] represses the expression of CBFB by transcriptional regulation (indirect).
  Evidence (PMID 19825991; Mus musculus, MEL cell): Gene expression arrays identified components of the PU.1-dependent transcriptome negatively regulated by GATA-1 in MEL cells, including CCAAT/enhancer binding protein alpha (Cebpa) and core-binding factor, beta subunit (Cbfb), which encode two key hematopoietic transcription factors.

GATA1 [nuclear factor] increases the expression of KLF1 [nuclear factor] by transcriptional regulation (indirect).
  Evidence (PMID 8195185; Mus musculus): Regulation of the Erythroid Kruppel-like Factor (EKLF) Gene Promoter by the Erythroid Transcription Factor GATA-l.Accordingly,we have also demonstrated that GATA-2, like GATA-1, is able to activate the EKLF promoter in NIH3T3.

NAB2 (NGFI-A-binding protein 2) [nuclear factor] represses the expression of GFI1 [nuclear factor] by transcriptional regulation (indirect).
  Evidence (PMID 16923394; Mus musculus): Impairing Egr-2 or Nab-2 induction resulted in sustained expression of Gfi-1, demonstrating that Egr-2 and Nab-2 negatively regulate Gfi-1 expression . Importantly, the Gfi-1 promoter was repressed via the Egr site by coexpression of Egr-2 and Nab-2. Thus, Egr-2 and Nab-2 directly repress the Gfi-1 gene.

NAB2 [nuclear factor] represses the expression of EGR2 [nuclear factor] by transcriptional regulation (indirect).
  Evidence (PMID 20506119; Homo sapiens, epithelial cell): Our results suggest that in many cells of neuroectodermal and epithelial origin EGR1, EGR2, and EGR3 activate NAB2 transcription which is in turn repressed by NAB2, thus establishing a negative feedback loop.

CBFB (Core-binding factor subunit beta) stabilizes RUNX1 [nuclear factor] by binding.
  Evidence (PMID 11179217; Mus musculus, 32D clone3 cell): The RUNX genes encode the α subunit of the transcription factor PEBP2/CBF. The β subunit consists of the non-RUNX protein PEBP2β. We found that RUNX1/AML1, which is essential for hematopoiesis, is continuously subjected to proteolytic degradation mediated by the ubiquitin–proteasome pathway. When PEBP2β is present, however, the ubiquitylation of RUNX1 is abrogated and this causes a dramatic inhibition of RUNX1 proteolysis.
  Evidence (PMID 11179217; Mus musculus): We observed previously that the RUNX proteins are susceptible to proteolytic degradation (Ogawa et al., 1993b). In this study, we show that the ubiquitin proteasome system is largely responsible for this degradation. We also show that when PEBP2β dimerizes with RUNX it inhibits the ubiquitylation of RUNX, which is necessary for the protein to be targeted for proteolysis by the proteasome.

FLI1 (Friend leukemia integration 1 transcription factor) [nuclear factor] up-regulates the activity of GATA1 [nuclear factor] by binding.
  Evidence (PMID 12556498; Mus musculus, NIH-3T3 cell): On the other hand, our data demonstrate that FLI-1 also interacts with GATA-1. However, FLI-1 does not repress but enhances GATA-1 activity.

FLI1 [nuclear factor] down-regulates the activity of KLF1 [nuclear factor] by binding.
  Evidence (PMID 12556498; Mus musculus, MEL cell): FLI-1 represses the transcriptional activity of EKLF.Our data indicate that the ETS domain of FLI-1 is absolutely required to inhibit EKLF activity. Since the FLI-1 ETS domain interacts with the DNA binding domain of EKLF, one possibility could be that FLI-1 inhibits the binding of EKLF to its DNA targets

FLI1 [nuclear factor] up-regulates Megakaryocyte_differentiation (phenotype) (indirect).
  Evidence (PMID 28052010; Homo sapiens, HEL cell): The ETS-related transcription factor Fli-1 affects many developmental programs including erythroid and megakaryocytic differentiation, and is frequently de-regulated in cancer.

KLF1 (Krueppel-like factor 1) [nuclear factor] down-regulates the activity of FLI1 [nuclear factor] by binding.
  Evidence (PMID 12556498; Mus musculus, MEL cell): The present study also shows that EKLF itself inhibits FLI-1 activity. As suggested above for the inhibition of EKLF activity, the inhibition of FLI-1 activity most probably involves the indirect recruitment of EKLF to FLI-1 target promoters by protein-protein interaction.

KLF1 [nuclear factor] up-regulates Erythrocyte_differentiation (phenotype) (indirect).
  Evidence (PMID 28026072; Homo sapiens, hematopoietic stem cell): Activation of KLF1 at day 10 of the differentiation process when hematopoietic progenitor cells were present, enhanced erythroid commitment and differentiation.

ZFPM1 (Zinc finger protein ZFPM1) [nuclear factor] represses the expression of GATA2 [nuclear factor] by transcriptional regulation.
  Evidence (PMID 21853041; Homo sapiens): GATA-2 induces the expression of GATA-1, which first activates its cofactor FOG-1, and then downregulates GATA-2 cooperatively with FOG-1.

Genes: CBFB, CEBPA, EGR2, FLI1, GATA1, GATA2, GFI1, HRAS, JUN, KLF1, KMT2A, MAPK14, NAB2, RUNX1, SPI1, TAL1, ZFPM1